MNXR118553: (R)-amidase

Reaction: (R)-piperazine-2-carboxylate (MNXM3130) + tert-butylamine (MNXM7794) = (R)-N-tert-butylpiperazine-2-carboxamide (MNXM6559) + H2O (WATER)
Mass and charge balanced.
EC numbers: 3.5.1.100 ((R)-amidase)

The same reaction in each source database:
- MetaCyc RXN-14174: (R)-piperazine-2-tert-butylcarboxamide + H2O => (R)-piperazine-2-carboxylate + tert-butylamine
- Rhea 27578: (R)-N-tert-butylpiperazine-2-carboxamide + H2O = (R)-piperazine-2-carboxylate + tert-butylamine
- ModelSEED rxn43373: H2O + (R)-piperazine-2-tert-butylcarboxamide = (R)-Piperazine-2-carboxylic acid + tert-butylamine
